Regulon: HutC regulon
Organism: Reinekea sp. MED297
Source: RegPrecise 3
Regulator type: Transcription factor
Regulation mode: repressor
Size: 5 genes in 2 operons
Method: comparative genomics reconstruction; positions are relative to the first gene's start codon
Biological process: Histidine utilization
Effector: cis-Urocanic acid
Regulator family: GntR/Others
Regulator locus tag: MED297_04899
Regulog: HutC - Oceanospirillales/Alteromonadales

Regulated operons:
Operon hutC-hutU-hutH
  Site: TTAGTTGTATATACAACTTG at -52 (score 5.2)
  hutC (MED297_04899): Histidine utilization repressor, GntR family
  hutU (MED297_04894): Urocanate hydratase (EC 4.2.1.49)
  hutH (MED297_04889): Histidine ammonia-lyase (EC 4.3.1.3)
Operon hutI-hutG2
  Site: CAAGTTGTATATACAACTAA at -35 (score 5.4)
  hutI (MED297_04904): Imidazolonepropionase (EC 3.5.2.7)
  hutG2 (MED297_04909): Formiminoglutamase (EC 3.5.3.8)
